N-acetylserotonin
Mus musculus, Comparative Toxicogenomics Database, MeSH C006389

Effects on cell and tissue processes:
- [[Azoxymethane co-treated with Dextran Sulfate] affects metabolic process] which results in decreased abundance of N-acetylserotonin, in Serum (PMID 32537472)
- Quercetin inhibits the reaction [[[Azoxymethane co-treated with Dextran Sulfate] affects metabolic process] which results in decreased abundance of N-acetylserotonin], in Serum (PMID 32537472)
- [Arsenic affects serotonin metabolic process] which results in increased abundance of N-acetylserotonin, in Serum (PMID 37888683)
- GW 4064 inhibits the reaction [[Arsenic affects serotonin metabolic process] which results in increased abundance of N-acetylserotonin], in Serum (PMID 37888683)
